Within the validated mTOR pathway (ko04150), the target miRNAs of 20 circular RNAs (circRNAs) were predicted based on transcriptome data
Integrated Analysis of the mTOR Signaling Pathway Mediated by the ORF3 Protein of Swine Hepatitis E Virus in HepG2 Cells via a circRNA–miRNA Network. Jiya Li, et al. Vet Sci. 2026 Apr;13(4). PMC13119981, F3

Within the validated mTOR pathway (ko04150), the target miRNAs of 20 circular RNAs (circRNAs) were predicted based on transcriptome data. These 20 validated circRNAs were used to construct a circRNA-miRNA network, where the target miRNAs are derived from transcriptome sequencing

Possible Homo sapiens genes, matched automatically to the figure's text: AIRE, INA, MIR1-2
